iECNA114_1301: Glycerolipid metabolism
Organism: Escherichia coli NA114
1 reaction and 1 gene.
The model file names no subsystems; reactions are grouped by the subsystem or pathway that their identifiers have in BiGG, VMH, KEGG or MetaCyc, so a group may be only a fragment of its pathway.

1. D-Glyceraldehyde dehydrogenase, EC 1.2.1.3
   D-Glyceraldehyde + H2O + Nicotinamide adenine dinucleotide => (R)-Glycerate + 2 H+ + Nicotinamide adenine dinucleotide - reduced  (cytosol)
   Genes: aldB [ECNA114_3740]
   Rhea 30786, 30783; KEGG R01752; MetaNetX MNXR100310